Ortholog: dehydrogenase/reductase SDR family member 4
KEGG ortholog K11147
Symbol: DHRS4
EC: 1.1.-.-

[Reactions catalysed]
  Retinol + NADP+ <=> Retinal + NADPH + H+ (R08379)
  9-cis-Retinol + NADP+ <=> 9-cis-Retinal + NADPH + H+ (R08383)

[Pathways]
  Retinol metabolism (map00830)
  Metabolic pathways (map01100)
  Peroxisome (map04146)

[Genes in model organisms]
  Homo sapiens (human): DHRS4, DHRS4L1
  Mus musculus (house mouse): Dhrs4
  Drosophila melanogaster (fruit fly): Dhrs4
  Caenorhabditis elegans (nematode): dhs-13, dhrs-4
  Arabidopsis thaliana (thale cress): IBR1
  Rattus norvegicus (rat): Dhrs4
  Danio rerio (zebrafish): dhrs4
  Oryza sativa japonica (Japanese rice): 4346459

[References]
  Song XH et al. Expression of a novel alternatively spliced variant of NADP(H)-dependent retinol dehydrogenase/reductase with deletion of exon 3 in cervical squamous carcinoma. Int J Cancer 120:1618-26 (2007) doi:10.1002/ijc.22306
  Usami N et al. Cloning, expression and tissue distribution of a tetrameric form of pig carbonyl reductase. Chem Biol Interact 143-144:353-61 (2003) doi:10.1016/S0009-2797(02)00210-7
